MNXR150570: solavetivol,[reduced NADPH---hemoprotein reductase]:oxygen 2alpha-oxidoreductase

Reaction: solavetivol + [Reduced NADPH---hemoprotein reductase] + O2 = [Oxidized NADPH---hemoprotein reductase] + solavetivone + 2 H2O
Not balanced or not checked.
Compounds:
- solavetivol (MNXM1371477; chebi:61307), C15H24O, charge 0, SMILES C=C(C)[C@@H]1CC[C@@]2(C1)C(C)=C[C@@H](O)C[C@H]2C
- [Reduced NADPH---hemoprotein reductase] (MNXM728239; keggC:C03024)
- O2 (MNXM735438; chebi:15379), O2, charge 0, SMILES O=O
- [Oxidized NADPH---hemoprotein reductase] (MNXM729103; keggC:C03161)
- solavetivone (MNXM733475; chebi:9192), C15H22O, charge 0, SMILES C=C(C)[C@@H]1CC[C@@]2(C1)C(C)=CC(=O)C[C@H]2C
- H2O (WATER; mnx:WATER), H2O, charge 0, SMILES [H]O[H]
EC numbers: 1.14.14.151 (premnaspirodiene oxygenase)

The same reaction in each source database:
- KEGG R09577 (solavetivol,[reduced NADPH---hemoprotein reductase]:oxygen 2alpha-oxidoreductase): Solavetivol + [Reduced NADPH---hemoprotein reductase] + Oxygen <=> Solavetivone + [Oxidized NADPH---hemoprotein reductase] + 2 H2O
